NFKBIZ: innate immunity interactions
Curated in InnateDB. Organism: Homo sapiens.

NFKBIZ physically associates with IFNG promoter (physical association; IFNG DNA). chromatin immunoprecipitation assay, natural killer cell, peripheral blood mononuclear cell, PMID 21224476
NFKBIZ physically associates with NFKB1 (physical association; NFKB1 DNA). anti bait coimmunoprecipitation, natural killer cell, peripheral blood mononuclear cell, PMID 21224476
NFKBIZ physically associates with RELA (physical association). anti bait coimmunoprecipitation, natural killer cell, peripheral blood mononuclear cell, PMID 21224476